RNU1-70P (Homo sapiens): relations recorded in Comparative Toxicogenomics Database

RNU1-70P is affected by O-methyleugenol [PMID 32234424]; benzo[a]pyrene [PMID 32234424].